cis-hexadec-7-enal (cpd16626) in ModelSEED biochemistry

Formed in:
- NADPH + cis-hexadec-7-enoyl-coa <=> NADP + CoA + cis-hexadec-7-enal (rxn12354)
Consumed in:
- NADH + cis-hexadec-7-enal <=> NAD + cis-hexadec-7-enol (rxn12353)